# CMAS
Organism: Homo sapiens
Identifier: Q8NFW8
Protein name: N-acylneuraminate cytidylyltransferase

Regulation collected from pathway and interaction resources:
1. MYC (Myc proto-oncogene protein) induces transcription of CMAS [DoRothEA-A, HTRI, HTRIdb, RegNetwork, TRED, DoRothEA confidence A; PMID 12747840]

Intercellular roles and location: intracellular